MNXR114994: NADH:ubiquinone reductase (non-electrogenic)

Reaction: NADH + H(+) + an electron-transfer quinone = an electron-transfer quinol + NAD(+)
Mass and charge balanced.
Compounds:
- NADH (MNXM10; chebi:57945), C21H27N7O14P2, charge -2, SMILES NC(=O)C1=CN([C@@H]2O[C@H](COP(=O)([O-])OP(=O)([O-])OC[C@H]3O[C@@H](N4C=NC5=C4N=CN=C5N)[C@H](O)[C@@H]3O)[C@@H](O)[C@H]2O)C=CC1
- H(+) (MNXM1; mnx:PROTON), H, charge 1, SMILES [H+]
- an electron-transfer quinone (MNXM2824; metacycM:ETR-Quinones), C6O2*4, charge 0, SMILES [*]C1=C([*])C(=O)C([*])=C([*])C1=O
- an electron-transfer quinol (MNXM162252; metacycM:ETR-Quinols), C6H2O2*4, charge 0, SMILES [*]C1=C([*])C(O)=C([*])C([*])=C1O
- NAD(+) (MNXM8; chebi:57540), C21H26N7O14P2, charge -1, SMILES NC(=O)C1=CC=C[N+]([C@@H]2O[C@H](COP(=O)([O-])OP(=O)([O-])OC[C@H]3O[C@@H](N4C=NC5=C4N=CN=C5N)[C@H](O)[C@@H]3O)[C@@H](O)[C@H]2O)=C1
EC numbers: 1.6.5.11 (Transferred entry: 1.6.5.9); 1.6.5.9 (NADH:ubiquinone reductase (non-electrogenic))

The same reaction in each source database:
- MetaCyc 1.6.99.5-RXN: an electron-transfer quinone + NADH + H+ => an electron-transfer quinol + NAD+
- ModelSEED rxn43132: NADH + H+ + ETR-Quinones = NAD + ETR-Quinols
